RHEA:74651: N-acetyl-D-glucosamine + CTP = N-acetyl-D-glucosamine 6-phosphate + CDP + H(+)

Left side:
- N-acetyl-D-glucosamine: CHEBI:506227; formula C8H15NO6, charge 0; SMILES CC(=O)N[C@H]1C(O)O[C@H](CO)[C@@H](O)[C@@H]1O
- CTP [CTP(4−)]: CHEBI:37563; formula C9H12N3O14P3, charge -4; SMILES Nc1ccn([C@@H]2O[C@H](COP(=O)([O-])OP(=O)([O-])OP(=O)([O-])[O-])[C@@H](O)[C@H]2O)c(=O)n1
Right side:
- N-acetyl-D-glucosamine 6-phosphate [N-acetyl-D-glucosamine 6-phosphate(2−)]: CHEBI:57513; formula C8H14NO9P, charge -2; SMILES CC(=O)N[C@H]1C(O)O[C@H](COP(=O)([O-])[O-])[C@@H](O)[C@@H]1O
- CDP [CDP(3−)]: CHEBI:58069; formula C9H12N3O11P2, charge -3; SMILES Nc1ccn([C@@H]2O[C@H](COP(=O)([O-])OP(=O)([O-])[O-])[C@@H](O)[C@H]2O)c(=O)n1
- H(+) [hydron]: CHEBI:15378; formula H, charge 1; SMILES [H+]
Reaction SMILES (left to right): CC(=O)N[C@H]1C(O)O[C@H](CO)[C@@H](O)[C@@H]1O.NC1=NC(=O)N([C@@H]2O[C@H](COP(=O)([O-])OP(=O)([O-])OP(=O)([O-])[O-])[C@@H](O)[C@H]2O)C=C1>>CC(=O)N[C@H]1C(O)O[C@H](COP(=O)([O-])[O-])[C@@H](O)[C@@H]1O.NC1=NC(=O)N([C@@H]2O[C@H](COP(=O)([O-])OP(=O)([O-])[O-])[C@@H](O)[C@H]2O)C=C1.[H+]
Status: approved, chemically balanced.

Enzymes curated in Swiss-Prot (1 proteins, 1 organisms):
- Saccharomyces cerevisiae (strain ATCC 204508 / S288c) (Baker's yeast): NGK1, N-acetylglucosamine kinase (Q06204; physiological direction left-to-right; experimental; PMID:36216916)

Literature: PMID:36216916
